hsa-mir-24-3p
Type: microRNA
Organism: Homo sapiens
Identifier: URS000059273E_9606

Targets:
- hsa-mir-24-3p (microRNA) represses the expression of S100A8 by post transcriptional regulation. PMID 22139384